Caption: Endogenous and exogenous antigen presentation by MHC-I. (A) MHC-I presentation of endogenous antigenic peptides in cancer cells begins with degradation of the antigen by the proteasome. The degraded peptides are then translocated into the ER lumen through TAP. In the lumen, the peptides are trimmed by ERAP1/2 and loaded onto MHC-I. The fully assembled peptide-MHC-I complex is transported via the Golgi to the cell surface for presentation to CD8+ T cells. When β2m is absent or downregulated, the MHC-I heavy chain will be removed from the ER through ERAD. (B) Exogenous antigens can be presented to T cells by antigen presenting cells through two major pathways. The first pathway, the vacuolar pathway, begins with the exogenous antigen internalized into a phagosome, where it is degraded by cathepsin S and then loaded onto MHC-I for transportation to the cell surface. The second pathway, the endosome pathway, begins with the antigen exiting the phagosome through SEC61 and P97 to the cytosol for proteasome-mediated degradation. From this point, the peptides will be transported to the cell surface following a path similar to (A). Alternatively, the peptides will be transported back to the phagosome by TAP and loaded onto MHC-I for transportation to the cell surface. TAP: transporter associated with antigenic presentation; ERAP: ER aminopeptidase associated with antigen processing.
Paper: Unraveling the regulatory role of endoplasmic-reticulum-associated degradation in tumor immunity. Xiaodan Qin, et al. Crit Rev Biochem Mol Biol. ;55(4):322-353. PMC7644137, F3
Pathway figure: Unraveling the regulatory role of endoplasmic-reticulum-associated degradation in tumor immunity
